Type: synthetic organic, approved drug

Targets:
 (pIC50 6.7; plasmodium falciparum w2; [3H]-hypoxanthine incorporation; PMID 10049273)
 (plasmodium cynomolgi; P. cynomolgi infected primary rhesus hepatocyte assay, >90% inhibition of schizonts at 10µM; PMID 24366744)
 (pIC50 5.8; plasmodium falciparum d6; [3H]-hypoxanthine incorporation; PMID 10049273)
 (plasmodium cynomolgi; P. cynomolgi infected primary rhesus hepatocyte assay, 70-90% inhibition of hypnozoites at 10µM; PMID 24366744)

Ligand: tafenoquine